a 1-hydroxy-3-oxo steroid (cpd39195) in ModelSEED biochemistry

formula C19H29O2R, charge 0; SMILES *C1CCC2C3CCC4CC(=O)CC(O)C4(C)C3CCC12C

Synonyms: a 1-hydroxy-3-oxo-steroid

MetaCyc 1-Hydroxy-3-Oxo-Steroids; ChEBI 157752

Formed in:
- H2O + 3-Oxo-Delta-1-Steroids <=> a 1-hydroxy-3-oxo steroid (rxn55963)
Consumed in:
- Sulfur-Acceptors + a 1-hydroxy-3-oxo steroid <=> 3 H+ + Donor-H2 + a steroid 1,3-dione (rxn55964)
- Acceptor + a 1-hydroxy-3-oxo steroid <=> Donor-H2 + a steroid 1,3-dione (rxn57240)